Pathway figure: Overcoming acquired resistance to cancer immune checkpoint therapy: potential strategies based on molecular mechanisms
Paper: Overcoming acquired resistance to cancer immune checkpoint therapy: potential strategies based on molecular mechanisms. Bin Wang, et al. Cell Biosci. 2023;13:120. PMC10311815, F2
Text mining of the figure suggests these Homo sapiens genes: SLC44A4, P4HB, PADI1, PDIA2, VSIR, TIGIT, JAK1, JAK2, JAK3, TYK2, ASIC1, ASIC2, ASIC3, ASIC4, ASIC5

Caption: Graphical summary that explains underlying mechanism of acquired resistance to ICIs in terms of tumor cell-intrinsic and tumor cell-extrinsic factors. Tumor intrinsic mechanisms of acquired resistance involve loss of immunogenic antigens, defects in antigen processing and presentation, and mutations of IFN‐γ/JAK signaling pathway. Tumor extrinsic mechanisms of acquired resistance mainly include activation of alternate inhibitory immune checkpoints, immunosuppressive tumor microenvironment, epigenetic modification, and dysbiosis of the gut microbiome
